Automatic matches of the figure's words to Homo sapiens gene names (unchecked): SEMA4D, ERBB2, RAC1, RRAS, RND1, RHOA

Paper: PMC3654375
Pathway figure: Guidance from above: common cues direct distinct signaling outcomes in vascular and neural patterning
